RHEA:39283: a long-chain fatty acid(out) = a long-chain fatty acid(in)

Left side:
- a long-chain fatty acid [long-chain fatty acid anion] (outside): CHEBI:57560; formula CO2R, charge -1; SMILES *C(=O)[O-]
Right side:
- a long-chain fatty acid [long-chain fatty acid anion] (inside): CHEBI:57560; formula CO2R, charge -1; SMILES *C(=O)[O-]
Reaction SMILES (left to right): *C(=O)[O-]>>*C(=O)[O-]
Status: approved, transport across a membrane, chemically balanced.
Gene Ontology function: GO:0005324 long-chain fatty acid transmembrane transporter activity
Cross-references: Reactome R-HSA-434381.3
Specific form of: a fatty acid(in) = a fatty acid(out) (RHEA:38879)
General form of 8 reaction(s):
- (9Z)-octadecenoate(out) = (9Z)-octadecenoate(in) (RHEA:33655)
- octadecanoate(in) = octadecanoate(out) (RHEA:39807)
- tetradecanoate(out) = tetradecanoate(in) (RHEA:45252)
- hexadecanoate(out) = hexadecanoate(in) (RHEA:45256)
- (9Z,12Z)-octadecadienoate(out) = (9Z,12Z)-octadecadienoate(in) (RHEA:45264)
- (5Z,8Z,11Z,14Z)-eicosatetraenoate(out) = (5Z,8Z,11Z,14Z)-eicosatetraenoate(in) (RHEA:71395)
- docosanoate(out) = docosanoate(in) (RHEA:86475)
- eicosanoate(out) = eicosanoate(in) (RHEA:86483)

Enzymes curated in Swiss-Prot (14 proteins, 10 organisms):
- Homo sapiens (Human): CD36, Platelet glycoprotein 4 (P16671; experimental; PMID:21395585, PMID:32958780); UCP2, Dicarboxylate carrier SLC25A8 (P55851; by similarity)
- Mus musculus (Mouse): Ucp2, Dicarboxylate carrier UCP2 (P70406; experimental; PMID:25127353); Cd36, Platelet glycoprotein 4 (Q08857; experimental; PMID:32958780, PMID:18332148)
- Rattus norvegicus (Rat): Ucp2, Dicarboxylate carrier UCP2 (P56500; by similarity); Cd36, Platelet glycoprotein 4 (Q07969; experimental; PMID:18332148)
- Bos taurus (Bovine): CD36, Platelet glycoprotein 4 (P26201; by similarity); UCP2, Dicarboxylate carrier UCP2 (Q3SZI5; by similarity)
- Canis lupus familiaris (Dog) (Canis familiaris): UCP2, Dicarboxylate carrier UCP2 (Q9N2J1; by similarity)
- Cyprinus carpio (Common carp): ucp2, Dicarboxylate carrier UCP2 (Q9W725; by similarity)
- Danio rerio (Zebrafish) (Brachydanio rerio): ucp2, Dicarboxylate carrier UCP2 (Q9W720; by similarity)
- Mesocricetus auratus (Golden hamster): CD36, Platelet glycoprotein 4 (P70110; by similarity)
- Pongo abelii (Sumatran orangutan) (Pongo pygmaeus abelii): UCP2, Dicarboxylate carrier UCP2 (Q5R5A8; by similarity)
- Sus scrofa (Pig): UCP2, Dicarboxylate carrier UCP2 (O97562; by similarity)

Literature: PMID:15699031, PMID:21768100, PMID:32958780
